Organism: Salmonella schwarzengrund (strain CVM19633)

Sub-pathway: UMP from uracil
Step 1 of 1: Uracil phosphoribosyltransferase, gene upp (SeSA_A2735), UniProt B4TR74, EC 2.4.2.9
  UMP + diphosphate = 5-phospho-alpha-D-ribose 1-diphosphate + uracil [RHEA:13017]
  Cofactors: Mg(2+)
  Regulation: Allosterically activated by GTP.
  Evidence for the pathway: by sequence model

Sub-pathway: UMP from uridine
Step 1 of 1: Uridine kinase, gene udk (SeSA_A2356), UniProt B4TNH9, EC 2.7.1.48
  uridine + ATP = UMP + ADP + H(+) [RHEA:16825]
  cytidine + ATP = CMP + ADP + H(+) [RHEA:24674]
  Location: Cytoplasm
  Evidence for the pathway: by sequence model

Pathway: UMP biosynthesis via salvage pathway (pyrimidine metabolism) in Salmonella schwarzengrund (strain CVM19633).
